Drug: Mefloquine (USAN/INN)
KEGG drug D04895

## Properties
- Formula: C17H16F6N2O
- Exact mass: 378.1167
- Mol weight: 378.31

## Efficacy
- Antimalarial

## Metabolism
- Enzyme: CYP3A

## Class
- Metabolizing enzyme substrate
- DG01633  CYP3A/CYP3A4 substrate

## Classification
- Anatomical Therapeutic Chemical (ATC) classification > P ANTIPARASITIC PRODUCTS, INSECTICIDES AND REPELLENTS > P01 ANTIPROTOZOALS > P01B ANTIMALARIALS > P01BC Methanolquinolines > P01BC02 Mefloquine
- Drug groups > Metabolizing enzyme substrate > DG01633  CYP3A/CYP3A4 substrate > DG01020  Mefloquine
- Antimicrobials > Antiparasitics > Antmalarials > Methanolquinoline
- Drug metabolizing enzymes and transporters [br08309.html] > Drug metabolizing enzymes

## Comment
- Methanolquinoline
- Same as: C07633
- ATC code: P01BC02
- Chemical structure group: DG01020
- Product (DG01020): D00831<JP/US>

## Cross-references
- CAS: 53230-10-7
- PubChem: 47206659
- ChEBI: 63609 63681
- LigandBox: D04895
- J-GLOBAL: J244.888B
